OptFlux repository model Arabidopsis_core_model: AMP synthesis
Organism: Arabidopsis thaliana
2 reactions and 4 genes.

1. Adenylo-SCA synthase (DCAMPS_h), EC 6.3.4.4
   Aspartate + Inosine 5-phosphate + Guanosine triphosphate -> H+, proton + Orthophosphate + N6-(1,2-Dicarboxyethyl)-AMP + Guanosine diphosphate  (chloroplast)
   Genes: 2*(ADSS [AT3G57610])

2. Adenylo-SCA lyase (DCAMPL2_h), EC 4.3.2.2
   N6-(1,2-Dicarboxyethyl)-AMP -> Adenosine 5-phosphate + Fumarate  (chloroplast)
   Genes: AT4G18440 or AT1G36280